SPHK1 (sphingosine kinase 1)
Signalling relations curated in SPIKE. Organism: Homo sapiens.

- Upstream: FLNA activates (+) SPHK1 by physical interaction [Maceyka 2008, PMID 18644866]
- Downstream: SPHK1 activates (+) S1P by phosphorylation [Maceyka 2008, PMID 18644866]
- Interacts with: SLK (IP) [PMID 16316995]; SPHKAP (Y2H) [PMID 12080051]; FHL2 (Y2H) [PMID 16888242]; TRAF2 (IP) [PMID 16713569]; TRAF6 (IP) [PMID 17124500]; CTSB [PMID 17064696]; FYN (Y2H) [PMID 17145710]